Protein methyltransferase hemK (hemK, PA4664); also called M.EcoKHemKP, Protein-(glutamine-N(5)) MTase hemK, Protein-glutamine N-methyltransferase hemK

Organism: Pseudomonas aeruginosa PAO1
Location: Cytoplasmic
General function: Translation, ribosomal structure and biogenesis
Specific function: Methylates the translation termination release factor RF1/PrfA on 'Gln-235' and RF2/PrfB on 'Gln-252'

Metabolites
S-Adenosylhomocysteine; S-Adenosylmethionine

Gene Ontology
Function: binding; catalytic activity; methyltransferase activity; nucleic acid binding; protein methyltransferase activity; transferase activity; transferase activity, transferring one-carbon groups
Process: cellular metabolic process; macromolecule metabolic process; macromolecule modification; metabolic process; methylation; one-carbon metabolic process; post-translational protein modification; protein amino acid alkylation; protein amino acid methylation; protein modification process